A KEGG ortholog group

[Reactions catalysed]
- D-Glucono-1,5-lactone 6-phosphate + H2O <=> 6-Phospho-D-gluconate (R02035)
- beta-D-Glucose 6-phosphate + NADP+ <=> D-Glucono-1,5-lactone 6-phosphate + NADPH + H+ (R02736)

[Pathways]
- Pentose phosphate pathway (map00030)
- Metabolic pathways (map01100)
- Biosynthesis of secondary metabolites (map01110)
- Carbon metabolism (map01200)

[Modules]
- Pentose phosphate pathway (Pentose phosphate cycle) (M00004)
- Pentose phosphate pathway, oxidative phase, glucose-6P => ribulose-5P (M00006)

[Diseases]
- Cortisone reductase deficiency (H01111)

[Functional classification]
- Enzymes > 1. Oxidoreductases > 1.1  Acting on the CH-OH group of donors > 1.1.1  With NAD+ or NADP+ as acceptor > 1.1.1.47  glucose 1-dehydrogenase [NAD(P)+]
- Enzymes > 3. Hydrolases > 3.1  Acting on ester bonds > 3.1.1  Carboxylic-ester hydrolases > 3.1.1.31  6-phosphogluconolactonase

Name of this ortholog: hexose-6-phosphate dehydrogenase
KEGG ortholog K13937
Symbol: H6PD
EC: 1.1.1.47, 3.1.1.31

[Genes in model organisms]
- Homo sapiens (human): H6PD
- Mus musculus (house mouse): H6pd
- Rattus norvegicus (rat): H6pd
- Danio rerio (zebrafish): h6pd

[Cross-references]
- GO: 0047936 0017057

[References]
- Clarke JL and Mason PJ. Murine hexose-6-phosphate dehydrogenase: a bifunctional enzyme with broad substrate specificity and 6-phosphogluconolactonase activity. Arch Biochem Biophys 415:229-34 (2003) doi:10.1016/S0003-9861(03)00229-7
- Mason PJ et al. Human hexose-6-phosphate dehydrogenase (glucose 1-dehydrogenase) encoded at 1p36: coding sequence and expression. Blood Cells Mol Dis 25:30-7 (1999) doi:10.1006/bcmd.1999.0224
